One subsystem of Koduru2022 - Lactobacillus fermentum ATCC 14931 (BioModels MODEL2210190004), a genome-scale metabolic model of Limosilactobacillus fermentum ATCC 14931: 21 reactions and 19 genes.

- ATP + D-Fructose => ADP + D-Fructose 6-phosphate + H+ in the cytoplasm. fructokinase (EC 2.7.1.56), encoded by COBRAProtein216.
- D-Glucose 6-phosphate <=> D-Fructose 6-phosphate in the cytoplasm. glucose-6-phosphate isomerase (EC 5.3.1.9), encoded by COBRAProtein223.
- ADP + D-Fructose 6-phosphate <=> AMP + D-Fructose 1,6-bisphosphate + H+ in the cytoplasm. ADP D fructose 6 phosphate 1 phosphotransferase (EC 2.7.1.146), encoded by COBRAProtein189.
- D-Fructose 1,6-bisphosphate + H2O => D-Fructose 6-phosphate + Phosphate in the cytoplasm. fructose-bisphosphatase (EC 3.1.3.11), encoded by COBRAProtein343.
- ATP + D-Glucose => ADP + D-Glucose 6-phosphate + H+ in the cytoplasm. hexokinase (D-glucose:ATP) (EC 2.7.1.2), encoded by COBRAProtein260.
- D-Glucose 6-phosphate <=> beta-D-glucose 6-phosphate in the cytoplasm. Glucose-6-phosphate isomerase (EC 5.3.1.9), encoded by COBRAProtein223.
- beta-D-glucose 6-phosphate => D-Fructose 6-phosphate in the cytoplasm. Glucose-6-phosphate isomerase (EC 5.3.1.9), encoded by COBRAProtein223. Closed in the default model.
- beta-D-glucose 6-phosphate <=> beta-D-Glucose 1-phosphate in the cytoplasm. b-phosphoglucomutase (EC 5.4.2.6), encoded by COBRAProtein402.
- D-Glucose 1-phosphate <=> D-Glucose 6-phosphate in the cytoplasm. phosphoglucomutase (EC 5.4.2.2), encoded by COBRAProtein401.
- Dihydroxyacetone phosphate <=> Glyceraldehyde 3-phosphate in the cytoplasm. triose-phosphate isomerase (EC 5.3.1.1), encoded by COBRAProtein478 or COBRAProtein479.
- Glyceraldehyde 3-phosphate + NAD+ + Phosphate <=> 3-Phospho-D-glyceroyl phosphate + H+ + NADH in the cytoplasm. glyceraldehyde-3-phosphate dehydrogenase (NAD) (EC 1.2.1.12), encoded by COBRAProtein233.
- 3-Phospho-D-glyceroyl phosphate + ADP <=> 3-Phospho-D-glycerate + ATP in the cytoplasm. phosphoglycerate kinase (EC 2.7.2.3), encoded by COBRAProtein391.
- 3-Phospho-D-glycerate <=> D-Glycerate 2-phosphate in the cytoplasm. phosphoglycerate mutase (EC 5.4.2.1), encoded by COBRAProtein397 or COBRAProtein395 or COBRAProtein396 or COBRAProtein398 or COBRAProtein399 or COBRAProtein400.
- D-Glycerate 2-phosphate <=> H2O + Phosphoenolpyruvate in the cytoplasm. enolase (EC 4.2.1.11), encoded by COBRAProtein201.
- ADP + H+ + Phosphoenolpyruvate => ATP + Pyruvate in the cytoplasm. pyruvate kinase (EC 2.7.1.40), encoded by COBRAProtein448.
- dADP + H+ + Phosphoenolpyruvate <=> dATP + Pyruvate in the cytoplasm. dATP:pyruvate O2-phosphotransferase (EC 2.7.1.40), encoded by COBRAProtein448.
- dGDP + H+ + Phosphoenolpyruvate <=> dGTP + Pyruvate in the cytoplasm. dATP:pyruvate O2-phosphotransferase (EC 2.7.1.40), encoded by COBRAProtein448.
- H+ + Phosphoenolpyruvate + UDP => Pyruvate + UTP in the cytoplasm. pyruvate kinase (EC 2.7.1.40), encoded by COBRAProtein448.
- GDP + H+ + Phosphoenolpyruvate => GTP + Pyruvate in the cytoplasm. pyruvate kinase (EC 2.7.1.40), encoded by COBRAProtein448.
- CDP + H+ + Phosphoenolpyruvate => CTP + Pyruvate in the cytoplasm. pyruvate kinase (EC 2.7.1.40), encoded by COBRAProtein448.
- H+ + IDP + Phosphoenolpyruvate => ITP + Pyruvate in the cytoplasm. pyruvate kinase (EC 2.7.1.40), encoded by COBRAProtein448.

Genes: COBRAProtein201, COBRAProtein216, COBRAProtein223, COBRAProtein233, COBRAProtein260, COBRAProtein391, COBRAProtein397, COBRAProtein395, COBRAProtein396, COBRAProtein398, COBRAProtein399, COBRAProtein400, COBRAProtein401, COBRAProtein402, COBRAProtein448, COBRAProtein478, COBRAProtein479, COBRAProtein343, COBRAProtein189

Subsystem: Glycolysis / Gluconeogenesis